MNXR196287: 8-oxo-dGDP phosphohydrolase

Reaction: 8-Oxo-dGMP + 2 H(+) + phosphate = 8-Oxo-dGDP + H2O
Mass and charge balanced.
Compounds:
- 8-Oxo-dGMP (MNXM1371291; seedM:cpd21207), C10H11N5O8P, charge -3, SMILES NC1=NC(=O)C2=C(N1)N([C@H]1C[C@H](O)[C@@H](COP(=O)([O-])[O-])O1)C(=O)[N-]2
- H(+) (MNXM1; mnx:PROTON), H, charge 1, SMILES [H+]
- phosphate (MNXM9; chebi:43474), HO4P, charge -2, SMILES [H]OP(=O)([O-])[O-]
- 8-Oxo-dGDP (MNXM1371836; seedM:cpd21409), C10H12N5O11P2, charge -3, SMILES NC1=NC(=O)C2=C(N1)N([C@H]1C[C@H](O)[C@@H](COP(=O)([O-])OP(=O)([O-])O)O1)C(=O)[N-]2
- H2O (WATER; mnx:WATER), H2O, charge 0, SMILES [H]O[H]
EC numbers: 3.6.1.58 (8-oxo-dGDP phosphatase)

The same reaction in each source database:
- ModelSEED rxn16716 (8-oxo-dGDP phosphohydrolase; 8-oxo-dGDP phosphatase; R09877): H2O + 8-Oxo-dGDP = Phosphate + H+ + 8-Oxo-dGMP
